Golgin subfamily B member 1
KEGG ortholog K20478
Symbol: GOLGB1

Functional classification
- KEGG Orthology (KO) > Brite Hierarchies > Protein families: genetic information processing > Membrane trafficking
- Membrane trafficking > Endoplasmic reticulum (ER) - Golgi transport > Retrieval pathways > Rab associated proteins

Genes in model organisms
- Homo sapiens (human): GOLGB1
- Mus musculus (house mouse): Golgb1
- Rattus norvegicus (rat): Golgb1
- Danio rerio (zebrafish): golgb1, si:ch211-220f16.2

References
- Seelig HP et al. Macrogolgin--a new 376 kD Golgi complex outer membrane protein as target of antibodies in patients with rheumatic diseases and HIV infections. J Autoimmun 7:67-91 (1994) PMID:8198703
